A lipid-related gene of Danio rerio (LIPID MAPS Proteome Database).

Similarity: Belongs to the nuclear hormone receptor family.
Similarity: Belongs to the nuclear hormone receptor family. NR3 subfamily.
Similarity: Contains nuclear receptor DNA-binding domain.
Subcellular Location: Nucleus .
GO function: sequence-specific DNA binding (IEA); sequence-specific DNA binding transcription factor activity (IEA); steroid binding (IEA); steroid hormone receptor activity (IEA); zinc ion binding (IEA)
GO process: transcription, DNA-templated (IEA)
GO component: nucleus (IEA)
Domains: Nuclear hormone receptor, ligand-binding; Nuclear hormone receptor, ligand-binding, core; Oestrogen receptor/oestrogen-related receptor; Oestrogen-related receptor; Steroid hormone receptor; Zinc finger, NHR/GATA-type; Zinc finger, nuclear hormone receptor-type

Together, these records describe esrrga, estrogen-related receptor gamma a (Danio rerio).